Corynebacterium tuberculostearicum strain DSM 44922 (BioModels MODEL2407310001): Cyanoamino acid metabolism
Organism: Corynebacterium tuberculostearicum
3 reactions and 4 genes.
The model assigns no subsystems; reactions are grouped by the KEGG pathway of their KEGG reaction, so a group may be only a fragment of its pathway.

reaction | equation | compartment | EC | gene rule | PMID
ASNN: L-asparaginase | L-Asparagine + H2O -> L-Aspartate + Ammonium | cytosol | 3.5.1.1, 3.5.1.38, 3.5.5.4 | I6I74_RS01270 [WP_179386708_1] or WP_179386952.1 | -
FORAMD | Formamide + H2O -> Formate + Ammonium | cytosol | 3.5.1.49 | pdxY [WP_005326447_1] | -
GHMT2r: Glycine hydroxymethyltransferase, reversible | L-Serine + 5,6,7,8-Tetrahydrofolate <-> Glycine + H2O + 5,10-Methylenetetrahydrofolate | cytosol | 2.1.2.1 | WP_179386286.1 | -

Genes: I6I74_RS01270, WP_179386952.1, pdxY, WP_179386286.1